TEK
Organism: Homo sapiens
Identifier: Q02763
Protein name: Angiopoietin-1 receptor

Regulation collected from pathway and interaction resources:
TEK (Angiopoietin-1 receptor) activates (majority of sources) or inhibits TEK [HINT, HPRD, HPRD-phos, Kinexus, PhosphoSite, SIGNOR, dbPTM, iPTMnet, phosphoELM; PMID 11080633, 26285778, 28396397, 28396439, 28838996, 34725372, 10521483, 9632797, 11513602, 11865050, 12082108, 12665569, 14665640, 8382358, 93173509, 20973951]
ANGPT1 (Angiopoietin-1) activates TEK [BioGRID, CellCall, CellChatDB, CellPhoneDB, CellTalkDB, DLRP, Fantom5, Guide2Pharma, HINT, HPMR, HPRD, ICELLNET, IntAct, KEGG, Lit-BM-17, REACH, Ramilowski2015, SIGNOR, STRING, SignaLink3, Sparser, Wang, connectomeDB2020, iTALK, scConnect; PMID 8980223, 20651738, 12427764, 28396397, 8980224, 9723709, 20708158, 23592718, 29106382, 9204896, 21858121, 18988627, 20937382, 21071413, 23331499]
ANGPT2 (Angiopoietin-2) activates TEK [CellCall, CellChatDB, CellPhoneDB, CellTalkDB, DIP, DLRP, Fantom5, HINT, HPMR, HPRD, ICELLNET, IntAct, Lit-BM-17, Ramilowski2015, SIGNOR, STRING, SignaLink3, Wang, connectomeDB2020, iTALK; PMID 20651738, 9204896, 28396397, 9723709, 15893672, 16732286, 12427764, 20708158, 25237190, 972, 18988627, 21071413, 23331499]
ANGPT4 (Angiopoietin-4) activates TEK [CellCall, CellPhoneDB, CellTalkDB, Fantom5, Guide2Pharma, HINT, HPRD, ICELLNET, Ramilowski2015, SIGNOR, STRING, SignaLink3, connectomeDB2020, iTALK, scConnect; PMID 10051567, 20708158, 9723709, 15284220, 18988627, 21071413, 23331499]
PTPRB (Receptor-type tyrosine-protein phosphatase beta) inhibits TEK [DEPOD, HINT, HPRD, InnateDB, SIGNOR, SPIKE; PMID 10557082, 19116766, 19451274, 12237455, 34417472, 19167335]
TEC (Tyrosine-protein kinase Tec) acts on TEK [PhosphoSite; PMID 10521483, 11080633, 11513602, 12082108, 9632797]
ANGPTL1 (Angiopoietin-related protein 1) activates TEK [CellTalkDB, DLRP, Fantom5, HPRD, Kirouac2010, Ramilowski2015, SIGNOR, SignaLink3, connectomeDB2020, iTALK; PMID 10051567, 15284220, 23331499]
TIE1 (Tyrosine-protein kinase receptor Tie-1) inhibits TEK [CellChatDB-cofactors, Cellinker, HPRD, Li2012; PMID 28396439, 10995770]
CSF1R (Macrophage colony-stimulating factor 1 receptor) acts on TEK [Cellinker; PMID 32589946]
HHEX (Hematopoietically-expressed homeobox protein HHEX) acts on TEK [SPIKE; PMID 12588764]
PROC (Vitamin K-dependent protein C) acts on TEK [connectomeDB2020; PMID 28005151]
TM7SF2 (Delta(14)-sterol reductase TM7SF2) acts on TEK [KEGG, REACH; PMID 19451274]
Signalling regulators without a cited paper, each acts on TEK: ANGPTL2, ANGPTL3, ANGPTL4, ANGPTL5, ANGPTL6 [Kirouac2010]; FYN, LCK, LYN [PhosphoPoint]
Signalling regulators without a cited paper, each activates TEK: ELF1, ELF2, FN1 [Wang]
ELF2 (ETS-related transcription factor Elf-2) induces transcription of TEK [ExTRI, TRRUST, DoRothEA confidence D; PMID 10347092, 10347098, 11157678, 11967990]
ELF1 (ETS-related transcription factor Elf-1) induces transcription of TEK [ExTRI, TRRUST, DoRothEA confidence D; PMID 11157678, 16352813, 19674970]
ETV2 (ETS translocation variant 2) induces transcription of TEK [ExTRI, NTNU.Curated; PMID 21425416, 24727028]
AR (Androgen receptor) regulates transcription of TEK [HTRIdb; PMID 20610535]
ESR1 (Estrogen receptor) induces transcription of TEK [ExTRI, NTNU.Curated, PAZAR, DoRothEA confidence D; PMID 23027806]
FLI1 (Friend leukemia integration 1 transcription factor) induces transcription of TEK [ExTRI, NTNU.Curated; PMID 24727028]
GATA3 (Trans-acting T-cell-specific transcription factor GATA-3) induces transcription of TEK [DoRothEA-A, ExTRI, HTRI, HTRIdb, TRRUST, DoRothEA confidence A; PMID 19674970]
HOXA13 (Homeobox protein Hox-A13) induces transcription of TEK [ExTRI, NTNU.Curated; PMID 18483557]
MECOM (Histone-lysine N-methyltransferase MECOM) induces transcription of TEK [SIGNOR; PMID 15889140]
hsa-miR-126 targets the mRNA of TEK [miRTarBase; PMID 22867989]
Small molecules without a cited paper, each acts on TEK: 11167602, 25102847, 3081361 [CancerDrugsDB]
Phosphorylation at Tyr897 by TEC [KEA; PMID 11080633, 11513602]; TEK [HPRD, KEA, PhosphoSite, SIGNOR, phosphoELM; PMID 11080633]
Phosphorylation at Tyr992 by TEK [HPRD, KEA, PhosphoSite, SIGNOR, phosphoELM; PMID 11513602, 8382358, 93173509]
Phosphorylation at Tyr1048 by TEK [HPRD, KEA, PhosphoSite, SIGNOR, phosphoELM; PMID 11080633, 11513602]
Phosphorylation at Tyr1102 by TEK [BEL-Large-Corpus, HPRD, KEA, PhosphoSite, SIGNOR, phosphoELM; PMID 10521483, 9632797, 12082108, 15212693, 20973951]; TEC [KEA; PMID 10521483, 12082108, 9632797]
Phosphorylation at Tyr1108 by TEK [BEL-Large-Corpus, HPRD, KEA, PhosphoSite, SIGNOR, phosphoELM; PMID 10521483, 11513602, 12665569, 14665640, 15212693, 20973951]
Phosphorylation at Tyr1113 by TEK [KEA, PhosphoSite, phosphoELM; PMID 10521483, 12665569]
Binding partners, no direction known: IKBKG [InnateDB, Lit-BM-17; PMID 20098747]

Intercellular roles and location: adhesion, cell adhesion, cell surface, extracellular, intracellular, ligand, matrix adhesion, plasma membrane, plasma membrane transmembrane, receptor, secreted, transmembrane
SignaLink pathways: Receptor tyrosine kinase